MNXR164975: reaction in the MetaNetX namespace

Reaction: a [histone H3] N6-methyl-L-lysine-36 (MNXM1089743) + formaldehyde (MNXM1364673) + CO2 (MNXM13) + succinate (MNXM25) = a [histone H3] N6,N6-dimethyl-L-lysine-36 (MNXM1089744) + 2-oxoglutarate (MNXM1368744) + O2 (MNXM735438)
Mass and charge balanced.
Compounds:
- a [histone H3] N6-methyl-L-lysine-36 (MNXM1089743; metacycM:Histone-H3-K36m1), C7H15N2O*2, charge 1, SMILES [*]N[C@@H](CCCC[NH2+]C)C([*])=O
- formaldehyde (MNXM1364673; chebi:16842), CH2O, charge 0, SMILES [H]C([H])=O
- CO2 (MNXM13; chebi:16526), CO2, charge 0, SMILES O=C=O
- succinate (MNXM25; chebi:30031), C4H4O4, charge -2, SMILES O=C([O-])CCC(=O)[O-]
- a [histone H3] N6,N6-dimethyl-L-lysine-36 (MNXM1089744; metacycM:Histone-H3-K36m2), C8H17N2O*2, charge 1, SMILES [*]N[C@@H](CCCC[NH+](C)C)C([*])=O
- 2-oxoglutarate (MNXM1368744; chebi:16810), C5H4O5, charge -2, SMILES O=C([O-])CCC(=O)C(=O)[O-]
- O2 (MNXM735438; chebi:15379), O2, charge 0, SMILES O=O

The same reaction in each source database:
- MetaCyc RXN-20631: a [histone H3] N6,N6-dimethyl-L-lysine-36 + 2-oxoglutarate + dioxygen => a [histone H3] N6-methyl-L-lysine-36 + formaldehyde + succinate + CO2
